Aluminum (part 4 of 8)
organism not stated, Comparative Toxicogenomics Database, MeSH D000535

- [APP protein modified form binds to Aluminum] which results in decreased expression of PHRF1 mRNA (PMID 21298039)
- [APP protein modified form binds to Aluminum] which results in decreased expression of PI16 mRNA (PMID 21298039)
- [APP protein modified form binds to Aluminum] which results in decreased expression of PI3 mRNA (PMID 21298039)
- [APP protein modified form binds to Aluminum] which results in decreased expression of PICALM mRNA (PMID 21298039)
- [APP protein modified form binds to Aluminum] which results in decreased expression of PIK3C2A mRNA (PMID 21298039)
- [APP protein modified form binds to Aluminum] which results in decreased expression of PIK3CG mRNA (PMID 21298039)
- [APP protein modified form binds to Aluminum] which results in decreased expression of PIK3R1 mRNA (PMID 21298039)
- [APP protein modified form binds to Aluminum] which results in decreased expression of PITX2 mRNA (PMID 21298039)
- [APP protein modified form binds to Aluminum] which results in decreased expression of PLA2G10 mRNA (PMID 21298039)
- [APP protein modified form binds to Aluminum] which results in decreased expression of PLBD2 mRNA (PMID 21298039)
- [APP protein modified form binds to Aluminum] which results in decreased expression of PLEC mRNA (PMID 21298039)
- [APP protein modified form binds to Aluminum] which results in decreased expression of PLPP7 mRNA (PMID 21298039)
- [APP protein modified form binds to Aluminum] which results in decreased expression of PLSCR4 mRNA (PMID 21298039)
- [APP protein modified form binds to Aluminum] which results in decreased expression of PLVAP mRNA (PMID 21298039)
- [APP protein modified form binds to Aluminum] which results in decreased expression of PLXDC2 mRNA (PMID 21298039)
- [APP protein modified form binds to Aluminum] which results in decreased expression of PMCHL1 mRNA (PMID 21298039)
- [APP protein modified form binds to Aluminum] which results in decreased expression of PMF1 mRNA (PMID 21298039)
- [APP protein modified form binds to Aluminum] which results in decreased expression of PNLIPRP2 mRNA (PMID 21298039)
- [APP protein modified form binds to Aluminum] which results in decreased expression of PNMA6A mRNA (PMID 21298039)
- [APP protein modified form binds to Aluminum] which results in decreased expression of PNPLA5 mRNA (PMID 21298039)
- [APP protein modified form binds to Aluminum] which results in decreased expression of POLR2L mRNA (PMID 21298039)
- [APP protein modified form binds to Aluminum] which results in decreased expression of POM121L2 mRNA (PMID 21298039)
- [APP protein modified form binds to Aluminum] which results in decreased expression of POU2AF1 mRNA (PMID 21298039)
- [APP protein modified form binds to Aluminum] which results in decreased expression of POU2F1 mRNA (PMID 21298039)
- [APP protein modified form binds to Aluminum] which results in decreased expression of POU4F1 mRNA (PMID 21298039)
- [APP protein modified form binds to Aluminum] which results in decreased expression of POU4F2 mRNA (PMID 21298039)
- [APP protein modified form binds to Aluminum] which results in decreased expression of POU5F1 mRNA (PMID 21298039)
- [APP protein modified form binds to Aluminum] which results in decreased expression of PPBP mRNA (PMID 21298039)
- [APP protein modified form binds to Aluminum] which results in decreased expression of PPP1R13B mRNA (PMID 21298039)
- [APP protein modified form binds to Aluminum] which results in decreased expression of PPP1R3D mRNA (PMID 21298039)
- [APP protein modified form binds to Aluminum] which results in decreased expression of PRICKLE1 mRNA (PMID 21298039)
- [APP protein modified form binds to Aluminum] which results in decreased expression of PRKCB mRNA (PMID 21298039)
- [APP protein modified form binds to Aluminum] which results in decreased expression of PRKCE mRNA (PMID 21298039)
- [APP protein modified form binds to Aluminum] which results in decreased expression of PRKRIP1 mRNA (PMID 21298039)
- [APP protein modified form binds to Aluminum] which results in decreased expression of PRR22 mRNA (PMID 21298039)
- [APP protein modified form binds to Aluminum] which results in decreased expression of PRR35 mRNA (PMID 21298039)
- [APP protein modified form binds to Aluminum] which results in decreased expression of PSD3 mRNA (PMID 21298039)
- [APP protein modified form binds to Aluminum] which results in decreased expression of PSD mRNA (PMID 21298039)
- [APP protein modified form binds to Aluminum] which results in decreased expression of PSG9 mRNA (PMID 21298039)
- [APP protein modified form binds to Aluminum] which results in decreased expression of PSORS1C2 mRNA (PMID 21298039)
- [APP protein modified form binds to Aluminum] which results in decreased expression of PTH1R mRNA (PMID 21298039)
- [APP protein modified form binds to Aluminum] which results in decreased expression of PTPDC1 mRNA (PMID 21298039)
- [APP protein modified form binds to Aluminum] which results in decreased expression of PTPN22 mRNA (PMID 21298039)
- [APP protein modified form binds to Aluminum] which results in decreased expression of PTPN3 mRNA (PMID 21298039)
- [APP protein modified form binds to Aluminum] which results in decreased expression of PTPRC mRNA (PMID 21298039)
- [APP protein modified form binds to Aluminum] which results in decreased expression of PTPRH mRNA (PMID 21298039)
- [APP protein modified form binds to Aluminum] which results in decreased expression of PTPRU mRNA (PMID 21298039)
- [APP protein modified form binds to Aluminum] which results in decreased expression of PTX3 mRNA (PMID 21298039)
- [APP protein modified form binds to Aluminum] which results in decreased expression of PXDC1 mRNA (PMID 21298039)
- [APP protein modified form binds to Aluminum] which results in decreased expression of PYCARD mRNA (PMID 21298039)
- [APP protein modified form binds to Aluminum] which results in decreased expression of PYY2 mRNA (PMID 21298039)
- [APP protein modified form binds to Aluminum] which results in decreased expression of QTGAL mRNA (PMID 21298039)
- [APP protein modified form binds to Aluminum] which results in decreased expression of R3HDML mRNA (PMID 21298039)
- [APP protein modified form binds to Aluminum] which results in decreased expression of RAB17 mRNA (PMID 21298039)
- [APP protein modified form binds to Aluminum] which results in decreased expression of RAB9B mRNA (PMID 21298039)
- [APP protein modified form binds to Aluminum] which results in decreased expression of RABEP2 mRNA (PMID 21298039)
- [APP protein modified form binds to Aluminum] which results in decreased expression of RAET1E mRNA (PMID 21298039)
- [APP protein modified form binds to Aluminum] which results in decreased expression of RAG1 mRNA (PMID 21298039)
- [APP protein modified form binds to Aluminum] which results in decreased expression of RANBP10 mRNA (PMID 21298039)
- [APP protein modified form binds to Aluminum] which results in decreased expression of RANGAP1 mRNA (PMID 21298039)
- [APP protein modified form binds to Aluminum] which results in decreased expression of RAPGEF4 mRNA (PMID 21298039)
- [APP protein modified form binds to Aluminum] which results in decreased expression of RAPGEF5 mRNA (PMID 21298039)
- [APP protein modified form binds to Aluminum] which results in decreased expression of RASIP1 mRNA (PMID 21298039)
- [APP protein modified form binds to Aluminum] which results in decreased expression of RASL11A mRNA (PMID 21298039)
- [APP protein modified form binds to Aluminum] which results in decreased expression of RASSF3 mRNA (PMID 21298039)
- [APP protein modified form binds to Aluminum] which results in decreased expression of RASSF9 mRNA (PMID 21298039)
- [APP protein modified form binds to Aluminum] which results in decreased expression of RAVER1 mRNA (PMID 21298039)
- [APP protein modified form binds to Aluminum] which results in decreased expression of RAVER2 mRNA (PMID 21298039)
- [APP protein modified form binds to Aluminum] which results in decreased expression of RBBP6 mRNA (PMID 21298039)
- [APP protein modified form binds to Aluminum] which results in decreased expression of RBM11 mRNA (PMID 21298039)
- [APP protein modified form binds to Aluminum] which results in decreased expression of RCAN3 mRNA (PMID 21298039)
- [APP protein modified form binds to Aluminum] which results in decreased expression of RCN3 mRNA (PMID 21298039)
- [APP protein modified form binds to Aluminum] which results in decreased expression of RCOR1 mRNA (PMID 21298039)
- [APP protein modified form binds to Aluminum] which results in decreased expression of RDH10 mRNA (PMID 21298039)
- [APP protein modified form binds to Aluminum] which results in decreased expression of RECQL4 mRNA (PMID 21298039)
- [APP protein modified form binds to Aluminum] which results in decreased expression of RELB mRNA (PMID 21298039)
- [APP protein modified form binds to Aluminum] which results in decreased expression of RERGL mRNA (PMID 21298039)
- [APP protein modified form binds to Aluminum] which results in decreased expression of RFTN2 mRNA (PMID 21298039)
- [APP protein modified form binds to Aluminum] which results in decreased expression of RGL1 mRNA (PMID 21298039)
- [APP protein modified form binds to Aluminum] which results in decreased expression of RGL2 mRNA (PMID 21298039)
- [APP protein modified form binds to Aluminum] which results in decreased expression of RGMB mRNA (PMID 21298039)
- [APP protein modified form binds to Aluminum] which results in decreased expression of RGS14 mRNA (PMID 21298039)
- [APP protein modified form binds to Aluminum] which results in decreased expression of RHCG mRNA (PMID 21298039)
- [APP protein modified form binds to Aluminum] which results in decreased expression of RHOH mRNA (PMID 21298039)
- [APP protein modified form binds to Aluminum] which results in decreased expression of RHOXF1 mRNA (PMID 21298039)
- [APP protein modified form binds to Aluminum] which results in decreased expression of RHOXF2 mRNA (PMID 21298039)
- [APP protein modified form binds to Aluminum] which results in decreased expression of RIBC2 mRNA (PMID 21298039)
- [APP protein modified form binds to Aluminum] which results in decreased expression of RIOX2 mRNA (PMID 21298039)
- [APP protein modified form binds to Aluminum] which results in decreased expression of RLBP1 mRNA (PMID 21298039)
- [APP protein modified form binds to Aluminum] which results in decreased expression of RNASE1 mRNA (PMID 21298039)
- [APP protein modified form binds to Aluminum] which results in decreased expression of RNASE2 mRNA (PMID 21298039)
- [APP protein modified form binds to Aluminum] which results in decreased expression of RNASE6 mRNA (PMID 21298039)
- [APP protein modified form binds to Aluminum] which results in decreased expression of RNF149 mRNA (PMID 21298039)
- [APP protein modified form binds to Aluminum] which results in decreased expression of RNF151 mRNA (PMID 21298039)
- [APP protein modified form binds to Aluminum] which results in decreased expression of RNF157 mRNA (PMID 21298039)
- [APP protein modified form binds to Aluminum] which results in decreased expression of RNF170 mRNA (PMID 21298039)
- [APP protein modified form binds to Aluminum] which results in decreased expression of RNF17 mRNA (PMID 21298039)
- [APP protein modified form binds to Aluminum] which results in decreased expression of RNF32 mRNA (PMID 21298039)
- [APP protein modified form binds to Aluminum] which results in decreased expression of RNF39 mRNA (PMID 21298039)
- [APP protein modified form binds to Aluminum] which results in decreased expression of ROBO2 mRNA (PMID 21298039)
- [APP protein modified form binds to Aluminum] which results in decreased expression of ROPN1 mRNA (PMID 21298039)
- [APP protein modified form binds to Aluminum] which results in decreased expression of RORB mRNA (PMID 21298039)
- [APP protein modified form binds to Aluminum] which results in decreased expression of RRM2 mRNA (PMID 21298039)
- [APP protein modified form binds to Aluminum] which results in decreased expression of RRP1B mRNA (PMID 21298039)
- [APP protein modified form binds to Aluminum] which results in decreased expression of RRP7A mRNA (PMID 21298039)
- [APP protein modified form binds to Aluminum] which results in decreased expression of RUNDC3A mRNA (PMID 21298039)
- [APP protein modified form binds to Aluminum] which results in decreased expression of RXFP1 mRNA (PMID 21298039)
- [APP protein modified form binds to Aluminum] which results in decreased expression of S100A8 mRNA (PMID 21298039)
- [APP protein modified form binds to Aluminum] which results in decreased expression of SARS2 mRNA (PMID 21298039)
- [APP protein modified form binds to Aluminum] which results in decreased expression of SBNO1 mRNA (PMID 21298039)
- [APP protein modified form binds to Aluminum] which results in decreased expression of SCHIP1 mRNA (PMID 21298039)
- [APP protein modified form binds to Aluminum] which results in decreased expression of SCMH1 mRNA (PMID 21298039)
- [APP protein modified form binds to Aluminum] which results in decreased expression of SCML2 mRNA (PMID 21298039)
- [APP protein modified form binds to Aluminum] which results in decreased expression of SCN5A mRNA (PMID 21298039)
- [APP protein modified form binds to Aluminum] which results in decreased expression of SDR9C7 mRNA (PMID 21298039)
- [APP protein modified form binds to Aluminum] which results in decreased expression of SELENOV mRNA (PMID 21298039)
- [APP protein modified form binds to Aluminum] which results in decreased expression of SEPTIN8 mRNA (PMID 21298039)
- [APP protein modified form binds to Aluminum] which results in decreased expression of SERPINA7 mRNA (PMID 21298039)
- [APP protein modified form binds to Aluminum] which results in decreased expression of SERPINA9 mRNA (PMID 21298039)
- [APP protein modified form binds to Aluminum] which results in decreased expression of SETX mRNA (PMID 21298039)
- [APP protein modified form binds to Aluminum] which results in decreased expression of SF3B4 mRNA (PMID 21298039)
- [APP protein modified form binds to Aluminum] which results in decreased expression of SFRP5 mRNA (PMID 21298039)
- [APP protein modified form binds to Aluminum] which results in decreased expression of SFXN5 mRNA (PMID 21298039)
- [APP protein modified form binds to Aluminum] which results in decreased expression of SGK3 mRNA (PMID 21298039)
- [APP protein modified form binds to Aluminum] which results in decreased expression of SH3TC2 mRNA (PMID 21298039)
- [APP protein modified form binds to Aluminum] which results in decreased expression of SHB mRNA (PMID 21298039)
- [APP protein modified form binds to Aluminum] which results in decreased expression of SHISA2 mRNA (PMID 21298039)
- [APP protein modified form binds to Aluminum] which results in decreased expression of SHPRH mRNA (PMID 21298039)
- [APP protein modified form binds to Aluminum] which results in decreased expression of SIAH3 mRNA (PMID 21298039)
- [APP protein modified form binds to Aluminum] which results in decreased expression of SIM1 mRNA (PMID 21298039)
- [APP protein modified form binds to Aluminum] which results in decreased expression of SKI mRNA (PMID 21298039)
- [APP protein modified form binds to Aluminum] which results in decreased expression of SLA mRNA (PMID 21298039)
- [APP protein modified form binds to Aluminum] which results in decreased expression of SLC10A3 mRNA (PMID 21298039)
- [APP protein modified form binds to Aluminum] which results in decreased expression of SLC16A5 mRNA (PMID 21298039)
- [APP protein modified form binds to Aluminum] which results in decreased expression of SLC18B1 mRNA (PMID 21298039)
- [APP protein modified form binds to Aluminum] which results in decreased expression of SLC1A2 mRNA (PMID 21298039)
- [APP protein modified form binds to Aluminum] which results in decreased expression of SLC1A5 mRNA (PMID 21298039)
- [APP protein modified form binds to Aluminum] which results in decreased expression of SLC1A6 mRNA (PMID 21298039)
- [APP protein modified form binds to Aluminum] which results in decreased expression of SLC22A2 mRNA (PMID 21298039)
- [APP protein modified form binds to Aluminum] which results in decreased expression of SLC25A2 mRNA (PMID 21298039)
- [APP protein modified form binds to Aluminum] which results in decreased expression of SLC26A9 mRNA (PMID 21298039)
- [APP protein modified form binds to Aluminum] which results in decreased expression of SLC30A2 mRNA (PMID 21298039)
- [APP protein modified form binds to Aluminum] which results in decreased expression of SLC35D3 mRNA (PMID 21298039)
- [APP protein modified form binds to Aluminum] which results in decreased expression of SLC35G1 mRNA (PMID 21298039)
- [APP protein modified form binds to Aluminum] which results in decreased expression of SLC38A4 mRNA (PMID 21298039)
- [APP protein modified form binds to Aluminum] which results in decreased expression of SLC43A3 mRNA (PMID 21298039)
- [APP protein modified form binds to Aluminum] which results in decreased expression of SLC4A1 mRNA (PMID 21298039)
- [APP protein modified form binds to Aluminum] which results in decreased expression of SLC51A mRNA (PMID 21298039)
- [APP protein modified form binds to Aluminum] which results in decreased expression of SLC51B mRNA (PMID 21298039)
- [APP protein modified form binds to Aluminum] which results in decreased expression of SLC5A11 mRNA (PMID 21298039)
- [APP protein modified form binds to Aluminum] which results in decreased expression of SLC5A7 mRNA (PMID 21298039)
- [APP protein modified form binds to Aluminum] which results in decreased expression of SLC66A3 mRNA (PMID 21298039)
- [APP protein modified form binds to Aluminum] which results in decreased expression of SLCO1A2 mRNA (PMID 21298039)
- [APP protein modified form binds to Aluminum] which results in decreased expression of SLFN12 mRNA (PMID 21298039)
- [APP protein modified form binds to Aluminum] which results in decreased expression of SLFN13 mRNA (PMID 21298039)
- [APP protein modified form binds to Aluminum] which results in decreased expression of SLITRK5 mRNA (PMID 21298039)
- [APP protein modified form binds to Aluminum] which results in decreased expression of SMC1B mRNA (PMID 21298039)
- [APP protein modified form binds to Aluminum] which results in decreased expression of SNAI1 mRNA (PMID 21298039)
- [APP protein modified form binds to Aluminum] which results in decreased expression of SOCS4 mRNA (PMID 21298039)
- [APP protein modified form binds to Aluminum] which results in decreased expression of SOCS6 mRNA (PMID 21298039)
- [APP protein modified form binds to Aluminum] which results in decreased expression of SORBS3 mRNA (PMID 21298039)
- [APP protein modified form binds to Aluminum] which results in decreased expression of SOSTDC1 mRNA (PMID 21298039)
- [APP protein modified form binds to Aluminum] which results in decreased expression of SOX14 mRNA (PMID 21298039)
- [APP protein modified form binds to Aluminum] which results in decreased expression of SPAG11B mRNA (PMID 21298039)
- [APP protein modified form binds to Aluminum] which results in decreased expression of SPATA13 mRNA (PMID 21298039)
- [APP protein modified form binds to Aluminum] which results in decreased expression of SPATA19 mRNA (PMID 21298039)
- [APP protein modified form binds to Aluminum] which results in decreased expression of SPATA31E1 mRNA (PMID 21298039)
- [APP protein modified form binds to Aluminum] which results in decreased expression of SPATA3 mRNA (PMID 21298039)
- [APP protein modified form binds to Aluminum] which results in decreased expression of SPATA6L mRNA (PMID 21298039)
- [APP protein modified form binds to Aluminum] which results in decreased expression of SPATA9 mRNA (PMID 21298039)
- [APP protein modified form binds to Aluminum] which results in decreased expression of SPC24 mRNA (PMID 21298039)
- [APP protein modified form binds to Aluminum] which results in decreased expression of SPDYA mRNA (PMID 21298039)
- [APP protein modified form binds to Aluminum] which results in decreased expression of SPG4 mRNA (PMID 21298039)
- [APP protein modified form binds to Aluminum] which results in decreased expression of SPIN2A mRNA (PMID 21298039)
- [APP protein modified form binds to Aluminum] which results in decreased expression of SPINT4 mRNA (PMID 21298039)
- [APP protein modified form binds to Aluminum] which results in decreased expression of SPP2 mRNA (PMID 21298039)
- [APP protein modified form binds to Aluminum] which results in decreased expression of SPRR3 mRNA (PMID 21298039)
- [APP protein modified form binds to Aluminum] which results in decreased expression of SPRYD7 mRNA (PMID 21298039)
- [APP protein modified form binds to Aluminum] which results in decreased expression of SPSB4 mRNA (PMID 21298039)
- [APP protein modified form binds to Aluminum] which results in decreased expression of SPTY2D1 mRNA (PMID 21298039)
- [APP protein modified form binds to Aluminum] which results in decreased expression of SRGAP1 mRNA (PMID 21298039)
- [APP protein modified form binds to Aluminum] which results in decreased expression of SSH3 mRNA (PMID 21298039)
- [APP protein modified form binds to Aluminum] which results in decreased expression of STAB2 mRNA (PMID 21298039)
- [APP protein modified form binds to Aluminum] which results in decreased expression of STAG1 mRNA (PMID 21298039)
- [APP protein modified form binds to Aluminum] which results in decreased expression of STON2 mRNA (PMID 21298039)
- [APP protein modified form binds to Aluminum] which results in decreased expression of STRA8 mRNA (PMID 21298039)
- [APP protein modified form binds to Aluminum] which results in decreased expression of STRN4 mRNA (PMID 21298039)
- [APP protein modified form binds to Aluminum] which results in decreased expression of STX12 mRNA (PMID 21298039)
- [APP protein modified form binds to Aluminum] which results in decreased expression of STXBP5L mRNA (PMID 21298039)
- [APP protein modified form binds to Aluminum] which results in decreased expression of STYX mRNA (PMID 21298039)
- [APP protein modified form binds to Aluminum] which results in decreased expression of SV2B mRNA (PMID 21298039)
- [APP protein modified form binds to Aluminum] which results in decreased expression of SYT2 mRNA (PMID 21298039)
- [APP protein modified form binds to Aluminum] which results in decreased expression of TAF4B mRNA (PMID 21298039)
- [APP protein modified form binds to Aluminum] which results in decreased expression of TAF8 mRNA (PMID 21298039)
- [APP protein modified form binds to Aluminum] which results in decreased expression of TAGAP mRNA (PMID 21298039)
- [APP protein modified form binds to Aluminum] which results in decreased expression of TAMALIN mRNA (PMID 21298039)
- [APP protein modified form binds to Aluminum] which results in decreased expression of TAOK2 mRNA (PMID 21298039)
- [APP protein modified form binds to Aluminum] which results in decreased expression of TAS1R2 mRNA (PMID 21298039)
- [APP protein modified form binds to Aluminum] which results in decreased expression of TAS1R3 mRNA (PMID 21298039)
- [APP protein modified form binds to Aluminum] which results in decreased expression of TAS2R16 mRNA (PMID 21298039)
- [APP protein modified form binds to Aluminum] which results in decreased expression of TAS2R20 mRNA (PMID 21298039)
- [APP protein modified form binds to Aluminum] which results in decreased expression of TAS2R41 mRNA (PMID 21298039)
- [APP protein modified form binds to Aluminum] which results in decreased expression of TAS2R50 mRNA (PMID 21298039)
- [APP protein modified form binds to Aluminum] which results in decreased expression of TBC1D13 mRNA (PMID 21298039)
- [APP protein modified form binds to Aluminum] which results in decreased expression of TBC1D21 mRNA (PMID 21298039)
- [APP protein modified form binds to Aluminum] which results in decreased expression of TBX15 mRNA (PMID 21298039)
- [APP protein modified form binds to Aluminum] which results in decreased expression of TBX19 mRNA (PMID 21298039)
- [APP protein modified form binds to Aluminum] which results in decreased expression of TBX22 mRNA (PMID 21298039)
- [APP protein modified form binds to Aluminum] which results in decreased expression of TCF21 mRNA (PMID 21298039)
- [APP protein modified form binds to Aluminum] which results in decreased expression of TCF23 mRNA (PMID 21298039)
- [APP protein modified form binds to Aluminum] which results in decreased expression of TCL1A mRNA (PMID 21298039)
- [APP protein modified form binds to Aluminum] which results in decreased expression of TCN1 mRNA (PMID 21298039)
- [APP protein modified form binds to Aluminum] which results in decreased expression of TCP11L2 mRNA (PMID 21298039)
- [APP protein modified form binds to Aluminum] which results in decreased expression of TDRD9 mRNA (PMID 21298039)
- [APP protein modified form binds to Aluminum] which results in decreased expression of TENT5D mRNA (PMID 21298039)
- [APP protein modified form binds to Aluminum] which results in decreased expression of TERB2 mRNA (PMID 21298039)
- [APP protein modified form binds to Aluminum] which results in decreased expression of TEX26 mRNA (PMID 21298039)
- [APP protein modified form binds to Aluminum] which results in decreased expression of TFB1M mRNA (PMID 21298039)
- [APP protein modified form binds to Aluminum] which results in decreased expression of TGFBR3 mRNA (PMID 21298039)
- [APP protein modified form binds to Aluminum] which results in decreased expression of TGFBRAP1 mRNA (PMID 21298039)
- [APP protein modified form binds to Aluminum] which results in decreased expression of THEM5 mRNA (PMID 21298039)
- [APP protein modified form binds to Aluminum] which results in decreased expression of THOC7 mRNA (PMID 21298039)
- [APP protein modified form binds to Aluminum] which results in decreased expression of THRA mRNA (PMID 21298039)
- [APP protein modified form binds to Aluminum] which results in decreased expression of THRSP mRNA (PMID 21298039)
- [APP protein modified form binds to Aluminum] which results in decreased expression of TIFAB mRNA (PMID 21298039)
- [APP protein modified form binds to Aluminum] which results in decreased expression of TIGD7 mRNA (PMID 21298039)
- [APP protein modified form binds to Aluminum] which results in decreased expression of TIMM29 mRNA (PMID 21298039)
- [APP protein modified form binds to Aluminum] which results in decreased expression of TIMM8A mRNA (PMID 21298039)
